# cyclin dependent kinase like 2
Class: enzyme
Family: Cyclin-dependent kinase-like (CDKL) family
Genes: human CDKL2; mouse Cdkl2; rat Cdkl2

Ligands:
URMC-099 (inhibitor, inhibition; human; PMID 24044867)